Text mining of the figure suggests these Homo sapiens genes: TH, GDA, ALDOC, MPI, FARS2, SARDH, PGAP1, GAL, SELE, ASNS, RAN, CAD, HAL, LAP

Caption: Altered colonic metabolites during conventionalisation. (a) Metabolic pathway map including the genes that participate in certain metabolic pathways conversions. Genes are indicated in box symbols; each box is divided into five sub-boxes with colour codes, representing the changes observed at days 1, 2, 4, 8 and 16 post-conventionalisation, respectively. Direct and indirect interactions are depicted by solid and dashed arrows respectively, (n=6 mice/time-point). Predicted altered metabolites are indicated with orange and purple arrows. (b) Heat map summarising the colonic metabolic variation during conventionalisation. A series of pair-wise OPLS-DA models were constructed for colon tissue. (†) refers to tentative assignment.
Paper: Gut bacteria–host metabolic interplay during conventionalisation of the mouse germfree colon. Sahar El Aidy, et al. ISME J. 2013 Apr;7(4):743-755. PMC3603396, F3
Pathway figure: Altered colonic metabolites during conventionalisation
